DDX31
Organism: Homo sapiens
Identifier: Q9H8H2
Protein name: ATP-dependent DNA helicase DDX31

Regulation collected from pathway and interaction resources:
MYC (Myc proto-oncogene protein) activates DDX31 [SPIKE; PMID 17093053]
AR (Androgen receptor) regulates transcription of DDX31 [HTRIdb; PMID 20610535]
FOXP3 (Forkhead box protein P3) regulates transcription of DDX31 [HTRIdb; PMID 20554955]
HIF1A (Hypoxia-inducible factor 1-alpha) regulates transcription of DDX31 [HTRIdb; PMID 19828020]

Intercellular roles and location: intracellular